Pathway: thiamine diphosphate biosynthesis
Organism: Shewanella woodyi (strain ATCC 51908 / MS32)

Class: Cofactor biosynthesis

Member: Phosphomethylpyrimidine synthase, gene thiC (Swoo_2592), UniProt B1KHI4, EC 4.1.99.17
  5-amino-1-(5-phospho-beta-D-ribosyl)imidazole + S-adenosyl-L-methionine = 4-amino-2-methyl-5-(phosphooxymethyl)pyrimidine + CO + 5'-deoxyadenosine + formate + L-methionine + 3 H(+) [RHEA:24840]
  Cofactors: [4Fe-4S] cluster
  Evidence for the pathway: by sequence model
Member: Thiazole synthase, gene thiG (Swoo_2588), UniProt B1KHI0, EC 2.8.1.10
  [ThiS sulfur-carrier protein]-C-terminal-Gly-aminoethanethioate + 2-iminoacetate + 1-deoxy-D-xylulose 5-phosphate = [ThiS sulfur-carrier protein]-C-terminal Gly-Gly + 2-[(2R,5Z)-2-carboxy-4-methylthiazol-5(2H)-ylidene]ethyl phosphate + 2 H2O + H(+) [RHEA:26297]
  Location: Cytoplasm
  Evidence for the pathway: by sequence model
Member: tRNA sulfurtransferase, gene thiI (Swoo_3473), UniProt B1KQY3, EC 2.8.1.4
  [ThiI sulfur-carrier protein]-S-sulfanyl-L-cysteine + a uridine in tRNA + 2 reduced [2Fe-2S]-[ferredoxin] + ATP + H(+) = [ThiI sulfur-carrier protein]-L-cysteine + a 4-thiouridine in tRNA + 2 oxidized [2Fe-2S]-[ferredoxin] + AMP + diphosphate [RHEA:24176]
  [ThiS sulfur-carrier protein]-C-terminal Gly-Gly-AMP + S-sulfanyl-L-cysteinyl-[cysteine desulfurase] + AH2 = [ThiS sulfur-carrier protein]-C-terminal-Gly-aminoethanethioate + L-cysteinyl-[cysteine desulfurase] + A + AMP + 2 H(+) [RHEA:43340]
  Location: Cytoplasm
  Evidence for the pathway: by sequence model
